Solute carrier family 12 member 5 (gene SLC12A5, UniProt Q9H2X9, HMDBP02486, locus 20q13.12); also called Electroneutral potassium-chloride cotransporter 2, K-Cl cotransporter 2, Neuronal K-Cl cotransporter, hKCC2

Organism: Homo sapiens
Type: transporter
Location: Membrane; Multi-pass membrane protein
General function: Involved in transport
Specific function: Mediates electroneutral potassium-chloride cotransport in mature neurons. Transport occurs under isotonic conditions, but is activated 20-fold by cell swelling. Important for Cl(-) homeostasis in neurons
Domains: AA_permease (PF00324)

Associated metabolites
Chloride ion; Furosemide; Bumetanide (PMID 10793196)

Gene Ontology
Component: membrane; membrane part; intrinsic to membrane; integral to membrane; cell part
Function: transmembrane transporter activity; substrate-specific transmembrane transporter activity; ion transmembrane transporter activity; anion transmembrane transporter activity; anion:cation symporter activity; cation:chloride symporter activity; transporter activity
Process: monovalent inorganic cation transport; establishment of localization; transport; chloride transport; sodium ion transport; ion transport; transmembrane transport; inorganic anion transport; anion transport; cation transport

References
PMID 15489334, PMID 11780052, PMID 16959974, PMID 10574461, PMID 12106695, PMID 16344560